MNXR170490: reaction in the MetaNetX namespace

Reaction: an adenosine in mRNA + S-adenosyl-L-methionine = an N(1)-methyladenosine in mRNA + S-adenosyl-L-homocysteine
Not balanced or not checked.
Compounds:
- an adenosine in mRNA (MNXM1090464; rheaG:12414)
- S-adenosyl-L-methionine (MNXM1363767; chebi:59789), C15H23N6O5S, charge 1, SMILES C[S+](CC[C@H]([NH3+])C(=O)[O-])C[C@H]1O[C@@H](N2C=NC3=C2N=CN=C3N)[C@H](O)[C@@H]1O
- an N(1)-methyladenosine in mRNA (MNXM1090465; rheaG:12415)
- S-adenosyl-L-homocysteine (MNXM1102167; chebi:57856), C14H20N6O5S, charge 0, SMILES NC1=NC=NC2=C1N=CN2[C@@H]1O[C@H](CSCC[C@H]([NH3+])C(=O)[O-])[C@@H](O)[C@H]1O

The same reaction in each source database:
- Rhea 55392: an adenosine in mRNA + S-adenosyl-L-methionine = an N(1)-methyladenosine in mRNA + S-adenosyl-L-homocysteine + H(+)
